Smallbone2013 - Yeast metabolic model with modular rate law (BioModels BIOMD0000000472): Glutathione metabolism
Organism: Saccharomyces cerevisiae S288C
3 reactions.
The model assigns no subsystems; reactions are grouped by the KEGG pathway of their KEGG reaction, so a group may be only a fragment of its pathway.

reaction | equation | compartment | EC | gene rule | PMID
glutathione oxidoreductase | glutathione disulfide + NADPH <-> 2 glutathione + NADP(+) | cell | - | - | -
glutathione peridoxase | 2 glutathione + hydrogen peroxide <-> glutathione disulfide | cell | - | - | -
isocitrate dehydrogenase (NADP+), peroxisomal | isocitrate + NADP(+) <-> 2-oxoglutarate + carbon dioxide + NADPH | cell | - | - | -